A mathematical model (Homo sapiens)

Compartments: cytoplasm (size 1) GO:0005737; mitochondrial matrix (size 1) GO:0005759

Species
- ADP: in mitochondrial matrix; fixed; CHEBI:16761; KEGG C00008
- ATP: in mitochondrial matrix; initial 3.536; CHEBI:15422; KEGG C00002
- H+ [mitochondrial matrix]: symbol H; initial 1; fixed; CHEBI:24636; KEGG C00080
- H+ [cytoplasm]: symbol He; initial 1; fixed; CHEBI:24636; KEGG C00080
- NAD(+): symbol NAD; in mitochondrial matrix; initial 0.856; CHEBI:15846; KEGG C00003
- NADH: in mitochondrial matrix; fixed; CHEBI:16908; KEGG C00004
- acetyl-CoA: symbol AcCoA; in mitochondrial matrix; initial 0.063; CHEBI:15351; KEGG C00024
- alpha-ketoglutarate: symbol KG; in mitochondrial matrix; initial 0.225; CHEBI:16810; KEGG C00026
- citrate: symbol Cit; in mitochondrial matrix; initial 0.44; CHEBI:16947; KEGG C00158
- oxaloacetate: symbol OAA; in mitochondrial matrix; initial 0.005; CHEBI:16452; KEGG C00036
- oxygen: symbol O2; in mitochondrial matrix; initial 1; fixed; CHEBI:15379; KEGG C00007
- phosphate: symbol iP; in mitochondrial matrix; initial 2.44; fixed; CHEBI:18367; KEGG C00009
- pyruvate: symbol Pyr; in mitochondrial matrix; initial 0.154; CHEBI:15361; KEGG C00022
- water: symbol H2O; in mitochondrial matrix; initial 1; fixed; CHEBI:15377; KEGG C00001

Reactions
1. v1 (transport): (nothing) => pyruvate
   rate = mitochondrion * k1
   with k1 = 0.038 millimolar per second
   GO:0006848
2. v2: pyruvate + NAD(+) => acetyl-CoA + NADH
   rate = mitochondrion * k2 * Pyr * NAD
   with k2 = 0.152 per millimolar per second
   KEGG R00209
3. v3: oxaloacetate + acetyl-CoA => citrate
   rate = mitochondrion * k3 * OAA * AcCoA
   with k3 = 57.142 per millimolar per second
   KEGG R00351
4. v4: citrate + NAD(+) => alpha-ketoglutarate + NADH
   rate = mitochondrion * k4 * Cit * NAD
   with k4 = 0.053 per millimolar per second
   KEGG R00709
5. v5: alpha-ketoglutarate + ADP + 2 NAD(+) => oxaloacetate + ATP + 2 NADH
   rate = mitochondrion * k5 * KG * NAD * (At - ATP)
   with k5 = 0.082361 per millimolar squared per second
   KEGG R00355
6. v6: oxaloacetate <=> alpha-ketoglutarate
   rate = mitochondrion * k6 * (OAA - KG / Keq)
   with k6 = 0.0032 per second, Keq = 0.3975
   KEGG R00355
7. v7: pyruvate + ATP => oxaloacetate + ADP
   rate = mitochondrion * k7 * Pyr * ATP
   with k7 = 0.04 per millimolar per second
   KEGG R00344
8. v8 (transport): oxaloacetate => (nothing)
   rate = mitochondrion * k8 * OAA
   with k8 = 3.6 per second
   GO:0015729
9. vresp: NADH + 0.5 oxygen + 11 H+ [mitochondrial matrix] => NAD(+) + water + 10 H+ [cytoplasm]
   rate = mitochondrion * Jresp
   KEGG R07171
10. vATP (phosphorylation): ADP + phosphate + 3 H+ [cytoplasm] <=> ATP + water + 3 H+ [mitochondrial matrix]
   rate = mitochondrion * JATP
   KEGG R05227
11. vANT (dephosphorylation): ATP => ADP
   rate = mitochondrion * JANT
   KEGG R00086
12. vleak (transport): H+ [cytoplasm] => H+ [mitochondrial matrix]
   rate = mitochondrion * Jleak

Rules and equations
- JANT = kANT * ATP
- Jleak = kleak * DeltaPsi
- d(DeltaPsi)/dt = (10 * Jresp - 3 * JATP - Jleak - JANT) / C
- Jresp = kresp * (Nt - NAD) / (K + Nt - NAD) / (1 + exp(a * (DeltaPsi - DeltaPsim)))
- JATP = kATP * (2 / (1 + exp(b * (ATP - ATPcrit))) - 1)
- ATPcrit = At / (1 + exp((-3) * DeltaGtransport / (R * T)) / (Kapp * iP))
- DeltaGtransport = 1.2 * F * DeltaPsi
- ADP = At - ATP
- NADH = Nt - NAD

Parameters
At = 4.16 millimolar; C = 6.75e-06 millimolar per millivolt; DeltaPsi millivolt; DeltaPsim = 150 millivolt; F (Faraday constant) = 96485 coulomb per mole; K = 2 millimolar; Kapp = 4.4e-09 per mM; Nt = 1.07 millimolar; R (gas constant) = 8314 milliJoule per mole per Kelvin; T (absolute temperature) = 298 kelvin; a = 0.1 per millivolt; b = 0.004 per mM
kANT = 0.05387 per second; kATP = 131.9 millimolar per second; kleak = 0.000426 millimolar per second per millivolt; kresp = 2.5 millimolar per second

Initial assignments
- DeltaPsi = 150

This is Nazaret2009_TCA_RC_ATP (BioModels BIOMD0000000232).

Organism: Homo sapiens
Publication: PMID 19007794
Annotated as: GO:0006099, GO:0070469, GO:0006754, Reactome REACT_6305, Reactome REACT_1785, Reactome REACT_2124, KEGG hsa00020

This a model from the article:
Mitochondrial energetic metabolism: a simplified model of TCA cycle with ATP production.
Nazaret C, Heiske M, Thurley K, Mazat JP J. Theor. Biol. 2009 Jun;258(3):455-64 19007794 ,
Abstract:
Mitochondria play a central role in cellular energetic metabolism. The essential parts of this metabolism are the tricarboxylic acid (TCA) cycle, the respiratory chain and the adenosine triphosphate (ATP) synthesis machinery. Here a simplified model of these three metabolic components with a limited set of differential equations is presented. The existence of a steady state is demonstrated and results of numerical simulations are presented. The relevance of a simple model to represent actual in vivo behavior is discussed.